Reaction: (2R,3S)-tartrate (MNXM1031) + NAD(+) (MNXM8) = NADH (MNXM10) + Oxaloglycolate (MNXM1369024)
Not balanced or not checked.
Compounds:
- (2R,3S)-tartrate (MNXM1031; chebi:30928), C4H4O6, charge -2, SMILES O=C([O-])[C@@H](O)[C@@H](O)C(=O)[O-]
- NAD(+) (MNXM8; chebi:57540), C21H26N7O14P2, charge -1, SMILES NC(=O)C1=CC=C[N+]([C@@H]2O[C@H](COP(=O)([O-])OP(=O)([O-])OC[C@H]3O[C@@H](N4C=NC5=C4N=CN=C5N)[C@H](O)[C@@H]3O)[C@@H](O)[C@H]2O)=C1
- NADH (MNXM10; chebi:57945), C21H27N7O14P2, charge -2, SMILES NC(=O)C1=CN([C@@H]2O[C@H](COP(=O)([O-])OP(=O)([O-])OC[C@H]3O[C@@H](N4C=NC5=C4N=CN=C5N)[C@H](O)[C@@H]3O)[C@@H](O)[C@H]2O)C=CC1
- Oxaloglycolate (MNXM1369024; biggM:oxglyc)

The same reaction in each source database:
- BiGG: H+ + Nicotinamide adenine dinucleotide - reduced + Oxaloglycolate C4H2O6 = Nicotinamide adenine dinucleotide + Meso Tartaric acid C4H4O6

Names: Tartrate dehydrogenase; tartrate dehydrogenase
EC numbers: 1.1.1.93 (tartrate dehydrogenase)
Source identifiers: BiGG TARTRDH2
MetaNetX MNXR195585
